# Ntng2
Organism: Mus musculus
Protein name: Netrin-G2

Receptors in cell-cell communication lists:
Lrrc4 (Leucine-rich repeat-containing protein 4): listed by Baccin 2020, Cain 2020, CellTalkDB, ConnectomeDB2025, LIANA mouse consensus, OmniPath ligrecextra, Skelly 2018; stimulation; membrane ligand; curators' verdict: not expressed; PMID 17973922, 21946559, 19467332, 25411505
Lrrc4c (Leucine-rich repeat-containing protein 4C): listed by Cain 2020, CellTalkDB, LIANA mouse consensus, OmniPath ligrecextra, Skelly 2018; PMID 22041449, 32196115